A biosynthetic gene cluster
Organism: Arabidopsis thaliana  (NCBI taxon 3702)
Biosynthetic class: terpene, Triterpene (precursor FPP; synthases AEE83589.1, AEE83586.1)
Locus: NC_003076, positions 8730499-8813593. Evidence linking the locus to the compound: Heterologous expression [doi:10.1126/science.aau6389]
Annotation: completeness complete, quality high, entry pending.

Genes, in cluster order
- KNAT3 (AT5G25220_rename1, NP_001031938.1): homeobox protein knotted-1-like 3
- KNAT3 (AT5G25220, NP_197904.1): homeobox protein knotted-1-like 3
- AT5G25230 (NP_001318643.1): Ribosomal protein S5/Elongation factor G/III/V family protein. predicted role: biosynthetic, additional
- AT5G25240 (NP_197906.1): stress induced protein
- FLOT1 (AT5G25250, NP_197907.1): SPFH/Band 7/PHB domain-containing membrane-associated protein family
- AT5G25260 (NP_197908.1): SPFH/Band 7/PHB domain-containing membrane-associated protein family
- AT5G25265 (NP_680219.1): Hyp O-arabinosyltransferase-like protein
- AT5G25270 (NP_001318644.1): Ubiquitin-like superfamily protein
- AT5G25280 (NP_001332588.1): serine-rich protein-like protein
- AT5G25290 (NP_197911.1): F-box protein (DUF295)
- AT5G25300 (NP_197912.4): F-box protein
- AT5G25310 (NP_197913.4): Exostosin family protein
- AT5G25320_rename1 (NP_001330098.1): ACT-like superfamily protein
- AT5G25320 (NP_197914.1): ACT-like superfamily protein
- AT5G25320_rename2 (NP_001330097.1): ACT-like superfamily protein
- AT5G25330 (NP_197915.1): Core-2/I-branching beta-1,6-N-acetylglucosaminyltransferase family protein
- AT5G25340 (NP_197916.1): Ubiquitin-like superfamily protein
- EBF2 (AT5G25350, NP_197917.1): EIN3-binding F box protein 2
- AT5G25360_rename1 (NP_001330286.1): uncharacterized protein
- AT5G25360 (NP_197918.1): uncharacterized protein
- PLDALPHA3 (AT5G25370_rename1, NP_001331648.1): phospholipase D alpha 3
- PLDALPHA3 (AT5G25370, NP_001318645.1): phospholipase D alpha 3

References: doi:10.1126/science.aau6389, doi:10.1021/ja073133u

This cluster makes arabidiol, baruol (MIBiG BGC0002906).

Compounds
- arabidiol: also called 5E)-2-hydroxy-6, 3aR, 9bR)-3-[(2R, 9a-tetramethyldodecahydro-1H-cyclopenta[a]naphthalen-7-ol, 10-dimethylundeca-5, 14-diol, (3R, (13R)-malabarica-17, 5aR, 21-diene-3beta, 9aR, 7S, 6, 9-dien-2-yl]-3a; C30H52O2, 444.7000 Da; class Higher terpenoid; SMILES CC(=CCC/C(=C/CC[C@](C)([C@@H]1CC[C@H]2[C@]1(CC[C@@H]3[C@@]2(CC[C@@H](C3(C)C)O)C)C)O)/C)C; structure evidence: Mass spectrometry [doi:10.1126/science.aau6389]; database ids pubchem:25245907, chebi:62417
- baruol: also called 6a, 4aS, 21-dien-3-ol, 3, 8, 10b, 6aS, 4b, 4a, 9, (2S, 4, 11-hexadecahydrochrysen-2-ol, 10bS)-1, 2, 10a, D:B-friedobaccharan-5, 1, 10a-hexamethyl-8-(4-methylpent-3-en-1-yl)-1, 8R, 10, 10aR, 6, 7, 4bR, 5; C30H50O, 426.7000 Da; class Higher terpenoid; SMILES CC(=CCC[C@@]1(CC[C@@]2([C@H]3CC=C4[C@H]([C@@]3(CC[C@]2(C1)C)C)CC[C@@H](C4(C)C)O)C)C)C; structure evidence: Mass spectrometry [doi:10.1021/ja073133u]; database ids pubchem:25203718, chebi:63712